Pathway figure: Activation of Epac by cAMP and activation of CaMKII-dependent phosphorylation of the RyR Broken lines and question marks indicate aspects where the possible pathway requires further tests
Paper: Going to cAMP just got more complicated. Donald M Bers. J Physiol. 2007 Sep 1;583(Pt 2):415-416. PMC2277018, Figure 1

Caption: Activation of Epac by cAMP and activation of CaMKII-dependent phosphorylation of the RyR Broken lines and question marks indicate aspects where the possible pathway requires further tests. Abbreviations are as in text except: INa is Na+ current, αs, β and γ are subunits of the Gs-protein, AC is adenylate cyclase, PLB is phospholamban, ATP is SR Ca2+-ATPase, CaM is calmodulin, and C and R are the catalytic and regulatory subunits of PKA.
